Molybdopterin biosynthesis in Azorhizobium caulinodans (strain ATCC 43989 / DSM 5975 / JCM 20966 / LMG 6465 / NBRC 14845 / NCIMB 13405 / ORS 571)

Class: Cofactor biosynthesis

Member: Cyclic pyranopterin monophosphate synthase, gene moaC (AZC_2203), UniProt A8I831, EC 4.6.1.17
  (8S)-3',8-cyclo-7,8-dihydroguanosine 5'-triphosphate = cyclic pyranopterin phosphate + diphosphate [RHEA:49580]
  Function: Catalyzes the conversion of (8S)-3',8-cyclo-7,8-dihydroguanosine 5'-triphosphate to cyclic pyranopterin monophosphate (cPMP).
  Evidence for the pathway: by sequence model
